Early endosome to recycling endosome transport by the FIP3-Rab11 complex (Human)
GO-CAM causal activity model. Organism: Homo sapiens.
Gene products: DYNC1LI1, RAB11A, RAB11FIP3

Activities in causal order:
1. G protein activity, enabled by RAB11A [direct assay: PMID 15837192]
   occurs in: endocytic vesicle membrane [PMID 20026645]
   part of: endocytic recycling (part of vesicle-mediated transport) [PMID 20026645]
   provides input for step 2 (RAB11FIP3 protein-macromolecule adaptor activity) [direct assay: PMID 15837192]
2. protein-macromolecule adaptor activity, enabled by RAB11FIP3 [mutant phenotype: PMID 20026645]
   input: RAB11A [PMID 20026645]; DYNC1LI1 [PMID 20026645]
   occurs in: endocytic vesicle membrane [PMID 20026645]
   part of: endocytic recycling (part of vesicle-mediated transport) [PMID 20026645]
   directly positively regulates (+) step 3 (DYNC1LI1 protein-macromolecule adaptor activity) [mutant phenotype: PMID 20026645]
3. protein-macromolecule adaptor activity, enabled by DYNC1LI1 [direct assay: PMID 30615611]
   input: dynein complex [PMID 20026645]; RAB11FIP3 [PMID 20026645]
   occurs in: microtubule [PMID 19229290]
   part of: microtubule-based movement (part of endocytic recycling) [PMID 20026645]